# Calcinosis
Organism: Homo sapiens
Source: DisGeNet, disease

Members (40):
AHSG, ALPL, BGLAP, C6, CASP3, CCL2, COL18A1, COL1A1, CTC1, DMD, EPO, FCGR1A, FGF23, GALNT3, IL18, IL1B, ITGB1, ITGB2, JAK2, KL, LCN2, LSP1, LY86, MMP2, MMP9, NOTCH1, PDGFB, PDGFRB, POMC, PTPN6, PYCARD, RIPK3, SLC20A2, SLC22A6, SPN, SPP1, TGFB1, TIMP1, TIMP2, XPR1